Caption: Biologic mechanisms of tracer uptake. (A) PABA is used as substrate by dihydropteroate synthase (encoded by folP) in folate synthesis pathway and is subsequently trapped inside bacteria. d-mannitol and d-sorbitol are transported and phosphorylated inside the bacteria by a phosphoenolpyruvate-dependent carbohydrate phosphotransferase system (PTS). Mannitol-1-phosphate dehydrogenase (encoded by mtlD) and sorbitol-6-phosphate dehydrogenase (encoded by srlD) then convert their substrates into fructose-6-phosphate. (B) Comparison of homology of E. coli genes encoding key enzymes to other pathogenic bacteria in the UniProtKB database.
Paper: A Systematic Approach for Developing Bacteria-Specific Imaging Tracers. Alvaro A. Ordonez, et al. J Nucl Med. 2017 Jan;58(1):144-150. PMC5209639, F2
Pathway figure: Biologic mechanisms of tracer uptake
